2-deoxy-α-D-ribose 1-phosphate degradation

Organism: Escherichia coli K-12 MG1655
Source: EcoCyc 27.1

Steps:
1. 2-deoxy-α-D-ribose 1-phosphate <=> 2-deoxy-D-ribose-5-phosphate (EC 5.4.2.7; D-PPENTOMUT-RXN)
   enzyme: deoxyribose 1,5-phosphomutase, encoded by deoB (b4383); cofactors: Mn2+; activated by α-D-ribose 1,5-bisphosphate, β-glucose 1,6-bisphosphate; inhibited by phosphate, Cd2+, Zn2+, Fe2+, sulfate, Fe3+, Cu2+, Ca2+; Km 2-deoxy-α-D-ribose 1-phosphate 13 µM; evidence: experimental, PMID 1089430, 4992818, 4919987. Note: Inhibition by phosphate is pH dependent [PMID 4992818].
2. 2-deoxy-D-ribose-5-phosphate <=> acetaldehyde + D-glyceraldehyde 3-phosphate (EC 4.1.2.4; DEOXYRIBOSE-P-ALD-RXN)
   enzyme: deoxyribose-phosphate aldolase, encoded by deoC (b4381); inhibited by 1-propanal, chloral hydrate, 1-octanol; Km 2-deoxy-D-ribose-5-phosphate 640 µM; kcat 2-deoxy-D-ribose-5-phosphate 68 /s; evidence: experimental, PMID 11598300, 12980976. Note: Experiments in [PMID 12980976] were performed with the enzyme from E. coli B.
3. NAD+ + coenzyme A + acetaldehyde <=> H+ + NADH + acetyl-CoA (EC 1.2.1.10; ACETALD-DEHYDROG-RXN)
   enzyme: acetaldehyde dehydrogenase (acetylating), encoded by mhpF (b0351); inhibited by acetaldehyde (competitive); Km acetaldehyde 38000 µM, coenzyme A 90 µM, NAD+ 250 µM; kcat acetaldehyde 15.7 /s; evidence: computational, experimental, PMID 9098055, 23237860, 19915031, 24269999, 26384570
   enzyme: acetaldehyde dehydrogenase, encoded by adhE (b1241); activated by a thiol, 3-pyridinecarboxaldehyde adenine dinucleotide, NAD+; inhibited by AMP, ADP-D-ribose, AMP (competitive), guaiacol, benzaldehyde (competitive); Km acetaldehyde 5400 µM; evidence: experimental, PMID 6752127, 10612730, 10922373, 7033467, 17280641. Note: The data from [PMID 4301680] and [PMID 7034777] are for E. coli B using partially purified AdhE, and purified AdhE, respectively. Non-substrates included chloral, formaldehyde, benzaldehyde, and D,L-glyceraldehyde. The substrate butanal was 30-40% as active as acetaldehyde, and propanal was 60% as active [PMID 4301680].
   enzyme: acetaldehyde dehydrogenase, encoded by eutE (b2455); evidence: experimental, PMID 24269999, 26384570

Genes (5): deoB, deoC, mhpF, adhE, eutE

Identifier: PWY-7180
Pathway class: Sugar Derivatives Degradation
Part of: superpathway of pyrimidine deoxyribonucleosides degradation; superpathway of purine deoxyribonucleosides degradation
Linked pathways: 2-deoxy-α-D-ribose 1-phosphate -> pyrimidine deoxyribonucleosides degradation -> purine deoxyribonucleosides degradation I; acetyl-CoA -> TCA cycle I (prokaryotic); D-glyceraldehyde 3-phosphate -> glycolysis I (from glucose 6-phosphate)
